MNXR185976: reaction in the MetaNetX namespace

Reaction: a 3-O-[alpha-D-GlcNAc-(1->4)-beta-D-GlcA-(1->3)-alpha-D-GlcNAc-(1->4)-beta-D-GlcA-(1->3)-beta-D-Gal-(1->3)-beta-D-Gal-(1->4)-beta-D-Xyl]-[core protein] = Heparan
Not balanced or not checked.

The same reaction in each source database:
- ModelSEED rxn44867: GlcNAc-GlcA-GlcNAc-GlcA-Gal-Gal-Xyl-Core = Heparan
